Relations of Homo sapiens NOP53 in Comparative Toxicogenomics Database, through Pathway Commons
This database curates links between chemicals and genes. Its gene-to-gene pairs are inferred by rule, often only because both genes are linked to the same chemical, so the cited papers may not show a direct effect.

NOP53 has its state changed by OGA.
NOP53 is affected by (-)-epigallocatechin 3-gallate [PMID 22079256]; 17beta-estradiol [PMID 22574217, 31614463]; 2,3,7,8-tetrachlorodibenzodioxine [PMID 22574217, 34747641]; N(alpha)-methyl-L-tryptophan [PMID 31054353]; Resveratrol [PMID 23557933]; aflatoxin B1 [PMID 27153756]; all-trans-retinoic acid [PMID 23724009]; aristolochic acid A [PMID 33212167]; bisphenol A [PMID 33376534]; caffeine [PMID 35688186]; chloropicrin [PMID 26352163]; cisplatin [PMID 27392435]; cobalt dichloride [PMID 19376846]; cyclosporin A [PMID 20106945, 27989131]; doxorubicin [PMID 29803840]; enzyme inhibitor [PMID 23301498]; ivermectin [PMID 32959892]; lead(0) [PMID 28903495]; perfluorohexanesulfonic acid [PMID 25812627]; perfluorononanoic acid [PMID 25812627]; perfluorooctane-1-sulfonic acid [PMID 25812627]; perfluorooctanoic acid [PMID 25812627]; potassium chromate [PMID 22079256]; ribonucleotide; temozolomide [PMID 31758290].
NOP53 is affected by thimerosal [PMID 27188386]; tunicamycin [PMID 29453283]; valproic acid [PMID 23179753, 25979313, 28001369].